Organism: Mus musculus

Ligands in cell-cell communication lists:
[this receptor]: listed by CellChatDB v2, ConnectomeDB2025; PCDH signalling; cell-cell contact; PMID 35253643, 32694982, 25171406

Receptor: Pcdhb3